Curated chemical-gene interactions, Comparative Toxicogenomics Database
Organism: Homo sapiens

Effects on cell and tissue processes:
- the compound inhibits the reaction [[osteum affects triglyceride metabolic process] which results in increased abundance of Triglycerides], in Hep G2 Cells (PMID 33596472)

Compound: higenamine (MeSH C012348)
